MNXR158694: Enoyl Coenzyme A Hydratase

Reaction: 10 NADH (MNXM10) + 11 acetyl-CoA (MNXM1104266) + 5 FADH2 (MNXM1105762) + 20 H(+) (MNXM1) = (4Z,7Z,10Z,13Z,16Z)-docosapentaenoyl-CoA (MNXM1106061) + 5 FAD (MNXM1364149) + 10 CoA (MNXM727276) + 10 NAD(+) (MNXM8) + 10 H2O (WATER)
Mass and charge balanced.

The same reaction in each source database:
- BiGG HMR_3422 (Enoyl Coenzyme A Hydratase): 11 Acetyl-CoA + 5 Flavin adenine dinucleotide reduced + 10 H+ + 10 Nicotinamide adenine dinucleotide - reduced = 10 Coenzyme A + 5 Flavin adenine dinucleotide oxidized + 10 H2O H2O + 10 Nicotinamide adenine dinucleotide + Docosa-4,7,10,13,16-pentaenoyl coenzyme A
